One subsystem of Casini2022 - genome scale metabolic model (iMTD22IC) of Methanothermobacter thermautotrophicus Delta H (BioModels MODEL2211290001), a genome-scale metabolic model of Methanothermobacter thermautotrophicus str. Delta H: 1 reaction and 1 gene.

1. Fae: H4MPT hydro-lyase, EC 4.2.1.147
   Formaldehyde, Methanal, Oxomethane + 5,6,7,8-Tetrahydromethanopterin, tetrahydromethanopterin, THMPT ⇌ 5,10-Methylenetetrahydromethanopterin + H2O  (cytosol)
   Genes: ISG35_07030

Subsystem: Formaldehyde degradation